MNXR133690: thymidine kinase

Reaction: acyclovir + H(+) + ATP = Acyclovir monophosphate + ADP
Mass and charge balanced.
EC numbers: 2.7.1.21 (thymidine kinase)

The same reaction in each source database:
- SABIO-RK 8110: ATP + Acyclovir = ADP + Acyclovir monophosphate
